Pathway: 2-deoxy-D-ribose 1-phosphate degradation
Organism: Shewanella sp. (strain ANA-3)

Class: Carbohydrate degradation

Sub-pathway: D-glyceraldehyde 3-phosphate and acetaldehyde from 2-deoxy-alpha-D-ribose 1-phosphate
Step 1 of 2: Phosphopentomutase, gene deoB (Shewana3_1043), UniProt A0KU09, EC 5.4.2.7
  2-deoxy-alpha-D-ribose 1-phosphate = 2-deoxy-D-ribose 5-phosphate [RHEA:27658]
  alpha-D-ribose 1-phosphate = D-ribose 5-phosphate [RHEA:18793]
  Cofactors: Mn(2+)
  Location: Cytoplasm
  Function: Isomerase that catalyzes the conversion of deoxy-ribose 1-phosphate (dRib-1-P) and ribose 1-phosphate (Rib-1-P) to deoxy-ribose 5-phosphate (dRib-5-P) and ribose 5-phosphate (Rib-5-P), respectively.
  Evidence for the pathway: by sequence model
Step 2 of 2: Deoxyribose-phosphate aldolase, gene deoC (Shewana3_1041), UniProt A0KU07, EC 4.1.2.4
  2-deoxy-D-ribose 5-phosphate = D-glyceraldehyde 3-phosphate + acetaldehyde [RHEA:12821]
  Location: Cytoplasm
  Function: Catalyzes a reversible aldol reaction between acetaldehyde and D-glyceraldehyde 3-phosphate to generate 2-deoxy-D-ribose 5-phosphate.
  Evidence for the pathway: by sequence model
